(R)-mevalonate biosynthesis in Oryctolagus cuniculus (Rabbit)

Class: Metabolic intermediate biosynthesis

Sub-pathway: (R)-mevalonate from acetyl-CoA
Step 3 of 3: 3-hydroxy-3-methylglutaryl-coenzyme A reductase, gene HMGCR, UniProt Q29512, EC 1.1.1.34
  (3S)-3-hydroxy-3-methylglutaryl-CoA + 2 NADPH + 2 H(+) => (R)-mevalonate + 2 NADP(+) + CoA [RHEA:15989]
  Regulation: Regulated by a negative feedback mechanism through sterols and non-sterol metabolites derived from mevalonate (By similarity). Phosphorylation at Ser-872 down-regulates the catalytic activity (By similarity).
  Location: Endoplasmic reticulum membrane; Multi-pass membrane protein. Peroxisome membrane; Multi-pass membrane protein
  Function: Catalyzes the conversion of (3S)-hydroxy-3-methylglutaryl-CoA (HMG-CoA) to mevalonic acid, the rate-limiting step in the synthesis of cholesterol and other isoprenoids, thus plays a critical role in cellular cholesterol homeostasis.
